Causal activity model. Organism: Danio rerio.

1. activity of crhr1 [mutant phenotype: PMID 33503614]
   is causally upstream of or within response to cortisol [mutant phenotype: PMID 33503614]
2. activity of crhr1 [mutant phenotype: PMID 33503614]
   is causally upstream of or within response to stress [mutant phenotype: PMID 33503614]
3. activity of nr3c1 [mutant phenotype: PMID 33503614]
   is causally upstream of or within response to stress [mutant phenotype: PMID 33503614]
4. activity of nr3c2 [mutant phenotype: PMID 33503614]
   is causally upstream of or within response to stress [mutant phenotype: PMID 33503614]

Gene products: crhr1, nr3c1, nr3c2

Model: Response to stress enabled by crhr1, nr3c1 and nr3c2 Drer